Relations of Homo sapiens LNCNEF in Comparative Toxicogenomics Database, through Pathway Commons

LNCNEF is affected by propofol [PMID 35238236]; sodium arsenite [PMID 29301061].